Panax quinquefolius saponins combined with dual antiplatelet drug therapy alleviate gastric mucosal injury and thrombogenesis through the COX/PG pathway in a rat model of acute myocardial infarction
Panax quinquefolius saponins combined with dual antiplatelet drug therapy alleviate gastric mucosal injury and thrombogenesis through the COX/PG pathway in a rat model of acute myocardial infarction. Na Kou, et al. PLoS One. 2018;13(3):e0194082. PMC5870954, Fig 1

. Mechanism of action of aspirin and clopidogrel on platelet aggregation and gastric mucosa injury.
